A compound

Properties:
  Formula: C18H17NO3
  Exact mass: 295.1208
  Mol weight: 295.33

Classification:
  Phytochemical compounds > Alkaloids > Alkaloids derived from tryptophan and anthranilic acid > Quinoline alkaloids

Name of this compound: Japonine
KEGG compound C10699

Cross-references:
  CAS: 30426-61-0
  PubChem: 12882
  KNApSAcK: C00002176
  NIKKAJI: J1.436.555I
